Operon: ylaK->ylaM operon
Species: Bacillus subtilis 168
Database: SubtiWiki

Genes in order:
1. ylaK (BSU_14810): unknown
2. ylaM (BSU_14830): glutaminase
